Relations of Homo sapiens MYADML in Comparative Toxicogenomics Database, through Pathway Commons

MYADML is affected by benzo[a]pyrene [PMID 27901495]; valproic acid [PMID 29154799].